MNXR106442: reaction in the MetaNetX namespace

Reaction: Poly-gamma-D-glutamate (MNXM737992) = L-glutamate (MNXM741173)
Not balanced or not checked.
Compounds:
- Poly-gamma-D-glutamate (MNXM737992; chebi:8296), C5H7NO3*2, charge 0, SMILES [*]N[C@H](CCC([*])=O)C(=O)O
- L-glutamate (MNXM741173; chebi:29985), C5H8NO4, charge -1, SMILES [NH3+][C@@H](CCC(=O)[O-])C(=O)[O-]

The same reaction in each source database:
- KEGG R00263: L-Glutamate <=> Poly-gamma-D-glutamate
